# SPL11

Organism: Oryza sativa Japonica Group
Source: UbiBrowser, known E3 ligase substrates

E3 family: Other

Substrates (1):
- LOC4334557 (KH domain-containing protein SPIN1-like): PMID 22199232
